Dual role of CD9 in human diseases
CD9 Tetraspanin: A New Pathway for the Regulation of Inflammation?. Carole Brosseau, et al. Front Immunol. 2018;9:2316. PMC6189363, F6

Dual role of CD9 in human diseases. CD9 can either enhance or inhibit pathogenic conditions through TEMs in human diseases. Each color frame refers to implied cells in pathogenic conditions: purple stands for dendritic cells, pink for cancer cells, green for B cells, yellow for epithelial cells, and red for monocytes.

Candidate Homo sapiens genes, from OCR of the figure and alias matching: IFNA1, ARCN1, CD9, IL10
